H3-5
Organism: Homo sapiens

Complexes listed under this subunit:
1. H3-5, PHF8 [PDB; PDB:3kv4]
2. WDR5, H3-5 [PDB; PDB:6oi3]
3. RAG2, H3-5 [PDB; PDB:8t4r]
4. BIRC2, H3-5 [PDB; PDB:7trl]
5. H3-5, KAT6A [PDB; PDB:9dzn]
6. H3-5, PHF21A x2 [PDB; PDB:2puy]
7. TAP1, TAP2, H3-5 [PDB; PDB:8t4f]
8. KMT2A, H3-5, PPIE [PDB; PDB:7zez]
9. H3-5, SIRT3 [PDB; PDB:5bwn, PDB:5bwo]
10. MLLT3 x4, H3-5 x4 [PDB; PDB:9im4, PDB:8z73]
11. KDM1A, H3-5, RCOR1 [PDB; PDB:8q1g, PDB:8q1j, PDB:8q1h]
12. RBBP5 x2, H3-5, KMT2C x2, ASH2L x2 [PDB; PDB:5f6k, PDB:7w6l]
13. KMT2A, RBBP5, H3-5, ASH2L [PDB; PDB:7w67, PDB:7w6j, PDB:7w6i]
14. H3-5 x2, ASH1L x2 [PDB; PDB:8vlf, PDB:8zxc, PDB:7y0i, PDB:8vld]